Organism: Neisseria meningitidis serogroup B (strain ATCC BAA-335 / MC58)

Sub-pathway: 7,8-dihydrofolate from 2-amino-4-hydroxy-6-hydroxymethyl-7,8-dihydropteridine diphosphate and 4-aminobenzoate
Step 1 of 2: Dihydropteroate synthase, gene folP (NMB1691), UniProt Q51161, EC 2.5.1.15
  (7,8-dihydropterin-6-yl)methyl diphosphate + 4-aminobenzoate = 7,8-dihydropteroate + diphosphate [RHEA:19949]
  Cofactors: Mg(2+)
  Function: Catalyzes the condensation of para-aminobenzoate (pABA) with 6-hydroxymethyl-7,8-dihydropterin diphosphate (DHPt-PP) to form 7,8-dihydropteroate (H2Pte), the immediate precursor of folate derivatives.

Sub-pathway: 5,6,7,8-tetrahydrofolate from 7,8-dihydrofolate
Step 1 of 1: Dihydrofolate reductase, gene folA (NMB0308), UniProt Q9K168, EC 1.5.1.3
  (6S)-5,6,7,8-tetrahydrofolate + NADP(+) = 7,8-dihydrofolate + NADPH + H(+) [RHEA:15009]
  Function: Key enzyme in folate metabolism. Catalyzes an essential reaction for de novo glycine and purine synthesis, and for DNA precursor synthesis (By similarity).

Pathway: tetrahydrofolate biosynthesis (cofactor biosynthesis) in Neisseria meningitidis serogroup B (strain ATCC BAA-335 / MC58).
